Glycan: (Gal)5 (GlcNAc)7 (LFuc)4 (Man)3
KEGG glycan G04972

[Properties]
  Mass: 3322.1
  Composition: (Gal)5 (GlcNAc)7 (LFuc)4 (Man)3

[Cross-references]
  CCSD
  GlyTouCan: G47261FX
  JCGGDB: JCGG-STR011328
